Relations of Homo sapiens DGKA in Recon X, through Pathway Commons
The pairs below are inferred automatically from reactions and complexes. Any citations are for those, not for the pair itself.

DGKA catalyses a step that follows the step catalysed by AGPAT1; AGPAT2; AGPAT4; AGPAT5; GPAT4; LPL [PMID 1969408]; MOGAT1; MOGAT2; PLCB3 [PMID 1333955, 1374290, 1376928, 1599430, 1644792, 1705565 and 40 more]; PLCB4 [PMID 1333955, 1644792, 2167438, 2175712, 2550068, 2841328 and 32 more]; PLCD1 [PMID 1333955, 1644792, 2167438, 2175712, 2550068, 2841328 and 33 more]; PLCD3 [PMID 1333955, 1644792, 2167438, 2175712, 2550068, 2841328 and 32 more]; PLCD4 [PMID 1644792, 2167438, 7607669, 7612006, 7633416, 7789993 and 16 more]; PLCE1 [PMID 1333955, 1644792, 2167438, 2175712, 2550068, 2841328 and 32 more]; PLCG1 [PMID 1333955, 1644792, 2167438, 2175712, 2550068, 2841328 and 32 more]; PLCG2 [PMID 1333955, 1374290, 1376928, 1599430, 1644792, 1705565 and 41 more]; PLCH1 [PMID 1333955, 1644792, 2167438, 2175712, 2550068, 2841328 and 32 more]; PLCH2 [PMID 1333955, 1644792, 2167438, 2175712, 2550068, 2841328 and 32 more]; PLCL1 [PMID 1644792, 2167438, 7607669, 7612006, 7633416, 7789993 and 16 more]; PLCXD2 [PMID 1644792, 2167438, 7607669, 7612006, 7633416, 7789993 and 16 more]; PLCZ1 [PMID 1333955, 1644792, 2167438, 2175712, 2550068, 2841328 and 32 more]; PLD2 [PMID 3135804, 9395408, 9582313, 11182251]; SGMS1 [PMID 14685263, 17449912].
DGKA catalyses a step that precedes the step catalysed by CDS1 [PMID 9115637]; CEPT1; CHPT1; DGAT1 [PMID 11481335]; DGAT2 [PMID 11481335]; LPL [PMID 1969408]; PLD2 [PMID 3135804, 11182251]; SELENOI.
DGKA controls consumption of diglyceride; phosphatidate(2-).
DGKA controls production of diglyceride; phosphatidate(2-).